Glycine and Serine Metabolism in Shigella flexneri 2a str. 2457T
Subsystem of iS_1188, a genome-scale metabolic model of Shigella flexneri 2a str. 2457T. It holds 14 reactions and 14 genes.

reaction | equation | compartment | EC | gene rule | PMID
DSERDHr: D-serine dehydrogenase | NADP+ + D-Serine <=> 2-Aminomalonate semialdehyde + H+ + NADPH | cytosol | - | ydfG [S1681] | -
LSERDHr: L-serine dehydrogenase | NADP+ + L-Serine <=> 2-Aminomalonate semialdehyde + H+ + NADPH | cytosol | 1.1.1.276 | ydfG [S1681] | -
GLYCK2: Glycerate kinase | ATP + (R)-Glycerate => D-Glycerate 2-phosphate + ADP + H+ | cytosol | 2.7.1.31, 2.7.1.165 | yhaD [S3376] | -
MTRPOX: N-methyltryptophan oxidase | N-Methyltryptophan + H2O + O2 => Formaldehyde + Hydrogen peroxide + L-Tryptophan | cytosol | 1.5.3.2 | solA [S1143] | -
PGCD: Phosphoglycerate dehydrogenase | 3-Phospho-D-glycerate + NAD+ => 3-Phosphohydroxypyruvate + H+ + NADH | cytosol | 1.1.1.95 | serA [S3098] | -
PSERT: Phosphoserine transaminase | 3-Phosphohydroxypyruvate + L-Glutamate => 2-Oxoglutarate + O-Phospho-L-serine | cytosol | 2.6.1.52 | serC [S0966] | -
PSP_L: Phosphoserine phosphatase (L-serine) | H2O + O-Phospho-L-serine => Phosphate + L-Serine | cytosol | 3.1.3.3 | serB [S4691] | -
GHMT2r: Glycine hydroxymethyltransferase, reversible | L-Serine + 5,6,7,8-Tetrahydrofolate <=> Glycine + H2O + 5,10-Methylenetetrahydrofolate | cytosol | 2.1.2.1 | glyA [S2770] | -
GLYAT: Glycine C-acetyltransferase | Acetyl-CoA + Glycine <=> L-2-Amino-3-oxobutanoate + CoA | cytosol | 2.3.1.29, 2.3.1.37 | kbl [S4110] | -
SERD_L: L-serine deaminase | L-Serine => Ammonium + Pyruvate | cytosol | 4.3.1.15, 4.3.1.19, 4.3.1.17 | S3363 or sdaA [S1529] or sdaA [S1529] or tnaA [S4017] | -
PSP_Lpp: Phospho-L-serine phosphatase (periplasmic) | H2O + O-Phospho-L-serine => Phosphate + L-Serine | periplasm | 3.1.3.3 | aphA [S3580] | -
SARCOX: Sarcosine oxidase | H2O + O2 + Sarcosine => Formaldehyde + Glycine + Hydrogen peroxide | cytosol | 1.5.3.1 | solA [S1143] | -
SERD_D: D-serine deaminase | D-Serine => Ammonium + Pyruvate | cytosol | 4.3.1.18 | dsdA [S2570] | -
THRD: L-threonine dehydrogenase | NAD+ + L-Threonine => L-2-Amino-3-oxobutanoate + H+ + NADH | cytosol | 1.1.1.103 | tdh [S4111] | -